Organism: Homo sapiens
Source: DisGeNet, disease

Members (2):
HLA-DQA1, HLA-DRB1

Category: Eosinophilia-Myalgia Syndrome, L-Tryptophan-Related